Left side:
- 3-phenyllactate: CHEBI:8100; formula C9H9O3, charge -1; SMILES O=C([O-])C(O)Cc1ccccc1
- NAD(+) [NAD(1−)]: CHEBI:57540; formula C21H26N7O14P2, charge -1; SMILES NC(=O)c1ccc[n+]([C@@H]2O[C@H](COP(=O)([O-])OP(=O)([O-])OC[C@H]3O[C@@H](n4cnc5c(N)ncnc54)[C@H](O)[C@@H]3O)[C@@H](O)[C@H]2O)c1
Right side:
- 3-phenylpyruvate [keto-phenylpyruvate]: CHEBI:18005; formula C9H7O3, charge -1; SMILES O=C([O-])C(=O)Cc1ccccc1
- NADH [NADH(2−)]: CHEBI:57945; formula C21H27N7O14P2, charge -2; SMILES NC(=O)C1=CN([C@@H]2O[C@H](COP(=O)([O-])OP(=O)([O-])OC[C@H]3O[C@@H](n4cnc5c(N)ncnc54)[C@H](O)[C@@H]3O)[C@@H](O)[C@H]2O)C=CC1
- H(+) [hydron]: CHEBI:15378; formula H, charge 1; SMILES [H+]
Reaction SMILES (left to right): O=C([O-])C(O)CC1=CC=CC=C1.NC(=O)C1=CC=C[N+]([C@@H]2O[C@H](COP(=O)([O-])OP(=O)([O-])OC[C@H]3O[C@@H](N4C=NC5=C4N=CN=C5N)[C@H](O)[C@@H]3O)[C@@H](O)[C@H]2O)=C1>>O=C([O-])C(=O)CC1=CC=CC=C1.NC(=O)C1=CN([C@@H]2O[C@H](COP(=O)([O-])OP(=O)([O-])OC[C@H]3O[C@@H](N4C=NC5=C4N=CN=C5N)[C@H](O)[C@@H]3O)[C@@H](O)[C@H]2O)C=CC1.[H+]
Status: approved, chemically balanced.

Enzymes curated in Swiss-Prot (2 proteins, 2 organisms):
- Escherichia coli (strain K12): hcxB, Hydroxycarboxylate dehydrogenase B (P30178; experimental; PMID:27941785)
- Escherichia coli O157:H7: hcxB, Hydroxycarboxylate dehydrogenase B (P58409; by similarity)

Literature: PMID:27941785

These participants make up RHEA:52688: 3-phenyllactate + NAD(+) = 3-phenylpyruvate + NADH + H(+)
General form of 1 reaction(s):
- (R)-3-phenyllactate + NAD(+) = 3-phenylpyruvate + NADH + H(+) (RHEA:38351)
